PEX5L
Organism: Homo sapiens
Identifier: Q8IYB4
Protein name: PEX5-related protein

Regulation collected from pathway and interaction resources:
RAF1 (RAF proto-oncogene serine/threonine-protein kinase) acts on PEX5L [HPRD, PhosphoPoint; PMID 15302887]

Intercellular roles and location: intracellular